KLRC3: pathway-derived functional interactions
Reactome functional interaction network. Organism: Homo sapiens.

- KLRC3 acts on [activation] PTPN11.
- KLRC3 is functionally linked, without direction, to [same complex, shared input] B2M, HLA-A.
- KLRC3 is functionally linked, without direction, to [same complex] KLRC1, KLRC4, KLRD1, NKG2C.